MNXR163360: Acyl-CoA Oxidase

Reaction: butanoyl-CoA (MNXM1104300) + ubiquinone-10 (MNXM1364539) = ubiquinol-10 (MNXM1108515) + (2E)-butenoyl-CoA (MNXM1363936)
Mass and charge balanced.
Compounds:
- butanoyl-CoA (MNXM1104300; chebi:57371), C25H38N7O17P3S, charge -4, SMILES CCCC(=O)SCCNC(=O)CCNC(=O)[C@H](O)C(C)(C)COP(=O)([O-])OP(=O)([O-])OC[C@H]1O[C@@H](N2C=NC3=C2N=CN=C3N)[C@H](O)[C@@H]1OP(=O)([O-])[O-]
- ubiquinone-10 (MNXM1364539; chebi:46245), C59H90O4, charge 0, SMILES COC1=C(OC)C(=O)C(C/C=C(\C)CC/C=C(\C)CC/C=C(\C)CC/C=C(\C)CC/C=C(\C)CC/C=C(\C)CC/C=C(\C)CC/C=C(\C)CC/C=C(\C)CCC=C(C)C)=C(C)C1=O
- ubiquinol-10 (MNXM1108515; chebi:64183), C59H92O4, charge 0, SMILES COC1=C(O)C(C)=C(C/C=C(\C)CC/C=C(\C)CC/C=C(\C)CC/C=C(\C)CC/C=C(\C)CC/C=C(\C)CC/C=C(\C)CC/C=C(\C)CC/C=C(\C)CCC=C(C)C)C(O)=C1OC
- (2E)-butenoyl-CoA (MNXM1363936; chebi:57332), C25H36N7O17P3S, charge -4, SMILES C/C=C/C(=O)SCCNC(=O)CCNC(=O)[C@H](O)C(C)(C)COP(=O)([O-])OP(=O)([O-])OC[C@H]1O[C@@H](N2C=NC3=C2N=CN=C3N)[C@H](O)[C@@H]1OP(=O)([O-])[O-]

The same reaction in each source database:
- BiGG r1446 (Acyl-CoA Oxidase): Crotonoyl-CoA + Ubiquinol-10 = Butanoyl-CoA + Ubiquinone-10
- VMH r1446: Butanoyl-CoA + ubiquinone-10 => crotonoyl-CoA(4-) + Ubiquinol-10
